IGHV3-23: pathway-derived functional interactions
Reactome functional interaction network. Organism: Homo sapiens.

IGHV3-23 acts on [catalysis, same complex, shared input] VAV2, VAV3.
IGHV3-23 acts on [catalysis] C2, C4A, C4B, GAB2, GRAP2, ITK, LAT, LAT2, LCP2, PRKCQ, RAC1, SHC1, TEC.
IGHV3-23 acts on and is acted on by [activation, catalysis, same complex, shared input] C1QA, C1QB, C1QC.
IGHV3-23 acts on and is acted on by [catalysis, same complex, shared input] BLNK, BTK, CD247, CD3G, CD79A, CD79B, FCGR1A, FCGR2A, FCGR3A, GRB2, IGHD, IGHG1, IGHG2, IGHG3, IGHG4, IGHM, IGHV1-2, IGKC, IGKV1-12, IGKV1-16, IGKV1-17, IGKV1-33, IGKV1-39, IGKV1-5, IGKV1D-12, IGKV1D-16, IGKV2-29, IGKV2-30, IGKV2D-28, IGKV2D-30, IGKV2D-40, IGKV3-11, IGKV3-15, IGKV3-20, IGKV3D-20, IGKV4-1, IGKV5-2, IGLC1, IGLC2, IGLC3, IGLC6, IGLC7, IGLV, IGLV1-40, IGLV1-44, IGLV1-47, IGLV1-51, IGLV2-11, IGLV2-14, IGLV2-23, IGLV2-8, IGLV3-1, IGLV3-19, IGLV3-21, IGLV3-25, IGLV3-27, IGLV6-57, IGLV7-43, NCK1, PLCG1, PLCG2, SH3KBP1, SOS1, V1-11, V1-13, V1-16, V1-20, V1-3, V1-5, V1-7, V1-9, V2-11, V2-15, V2-17, V2-19, V2-8, V3-2, V3-3, V3-4, V4-1, V4-2, V4-6, V5-1, V5-4, V5-6, VAV1.
IGHV3-23 acts on and is acted on by [catalysis, shared input] IGHV, IGHV1-46, IGHV1-69, IGHV2-5, IGHV2-70, IGHV3-11, IGHV3-13, IGHV3-30, IGHV3-33, IGHV3-48, IGHV3-53, IGHV3-7, IGHV3-9, IGHV4-34, IGHV4-39, IGHV4-59, IGHV7-81.
IGHV3-23 inhibits (-) and is acted on by [catalysis, inhibition, same complex] LYN.
IGHV3-23 inhibits (-) and is acted on by [catalysis, inhibition] BLK, FYN.
IGHV3-23 is acted on by [activation] CRP.
IGHV3-23 is acted on by [catalysis, inhibition, same complex, shared input] SYK.
IGHV3-23 is acted on by [catalysis] FGR, HCK, SRC, YES1.
IGHV3-23 is functionally linked, without direction, to [same complex, same reaction, shared input] CD22, PTPN6.
IGHV3-23 is functionally linked, without direction, to [same complex, shared input] CRK, DOCK1, ELMO1, ELMO2, FCAMR, FCER1A, FCER1G, FCGR2B, IGLL1, MS4A2, PIK3CA, PIK3CB, PIK3R1, PIK3R2, SERPING1, VPREB1, VPREB3.
IGHV3-23 is functionally linked, without direction, to [same complex] AMBP, C1R, C1S, IGHA1, IGHA2, IGHE, JCHAIN.
IGHV3-23 is functionally linked, without direction, to [shared input] ACTR2, ACTR3, ARPC1A, ARPC1B, ARPC2, ARPC3, ARPC4, ARPC5, MYH2, MYO1C.